ATP5MF
Organism: Homo sapiens

Complexes listed under this subunit:
- HT_DM_Cluster242: PTCD1, ATP5MF, MTERF3, NGRN [Compleat; PMID 22036573]